Organism: Arabidopsis thaliana
Source: AraCyc PMN 17

Steps:
1. β-D-fructofuranose 1,6-bisphosphate + H2O => β-D-fructofuranose 6-phosphate + phosphate (EC 3.1.3.11)
   enzyme: fructose-bisphosphatase, encoded by AT5G64380, AT3G05170, AT1G08940
   enzyme: fructose 1,6-bisphosphatase, encoded by HCEF1 (AT3G54050); evidence: PMID 18811733, 1849642, 10581254. Note: Note: The information concerning this enzyme described below was determined using HCEF1 from Arabidopsis thaliana. However, there is no strong evidence that sequence of the HCEF1 protein from Arabidopsis thaliana is notably different from the protein sequence for Arabidopsis thaliana, therefore it seems likely the the proteins will behave in the same manner. HCEF1 is a chloroplastic fructose 1,6-bisphosphatase (FBPase)[PMID 15028209, 16207701, 15448173]. This enzyme likely plays a role in the Calvin-Benson-Bassham cycle in the stroma of the chloroplast [PMID 16207701, 15448173]. Although it is not predicted to have a direct role in cytosolic sucrose formation (which involves the cytosolic FBP), plants with reduced levels of HCEF1 have increased levels of sucrose. They also have net higher photosynthetic rates and higher cyclic electron flow [PMID 20081115, 15448173], in contrast to plants with reduced cytosolic FBP that exhibit a reduction in photosynthesis [PMID 18811733]. FBPase enzymes typically exist as homotetrameric complexes [PMID 1849642], but this has not yet been experiementally verified for HCEF1. In addition, these enzymes are typically subject to allosteric inhibition by β-D-fructose 2,6-bisphosphate and AMP. Although the cytosolic and chloroplastic versions of this protein are structurally quite similar, the chloroplastic isoforms typically have an extra loop of 20–30 amino acids that contains three cysteines that are required for the disulfide bridge that allows for light-mediated redox-based regulation of this enzyme [PMID 10581254].
   enzyme: fructose-1,6-bisphosphatase, encoded by FINS1 (AT1G43670); evidence: PMID 21253566, 10998187, 18811733, 1849642. Note: FINS1 is a fructose-1,6-bisphosphatase based on enzymatic assays performed on Arabidopsis thaliana col protoplasts overexpressing FINS1. Mutation of two conserved serine residues (S126A, S127A) abolishes the enzyme's catalytic activity. Unlike its chloroplastic counterpart cpFBP, FINS1 likely plays a role in sucrose cytosolic metabolism in the light [PMID 21253566]. Therefore, it is not surprising that fins1 mutants have reduced levels of sucrose and have elevated levels of starch during the day [PMID 10998187]. This enzyme, in addition to catalyzing the formation of D-fructose-6-phosphate, appears to play a role in fructose-mediated signaling that is independent of its enzymatic activity [PMID 21253566]. In addition, atcfbp-1 mutants have reduced photosynthetic rates [PMID 18811733]. Although FINS1 is expected to be cytosolic, a GFP-tagged version localizes to the cytoplasm and the nucleus. It is unclear whether its signaling function depends on its nuclear localization [PMID 21253566]. FBPase enzymes typically exist as homotetrameric complexes [PMID 1849642], but this has not yet been experiementally verified for FINS1. In addition, these enzymes are typically subject to allosteric inhibition by β-D-fructose 2,6-bisphosphate and AMP.
   follows step 2
2. ATP + β-D-fructofuranose 6-phosphate => H+ + ADP + β-D-fructofuranose 1,6-bisphosphate (EC 2.7.1.11)
   enzyme: 6-phosphofructokinase, encoded by AT4G26270, AT1G19600, AT5G47810, AT4G27600, AT5G61580, AT1G06730, AT2G22480, AT4G32840, AT4G29220, AT5G56630
3. β-D-fructofuranose 1,6-bisphosphate <=> glycerone phosphate + D-glyceraldehyde 3-phosphate (EC 4.1.2.13)
   enzyme: fructose-bisphosphate aldolase, encoded by AT2G01140, AT2G36460, AT4G38970, AT4G26530, AT3G52930, AT5G03690, AT2G21330, AT4G26520
4. glycerone phosphate <=> D-glyceraldehyde 3-phosphate (EC 5.3.1.1)
   enzyme: triose-phosphate isomerase, encoded by AT2G21170; located in chloroplast; evidence: PMID 20097871. Note: This enzyme appears to be important for allowing seedlings to make use of seed energy stores before they can become autotrophic [PMID 20097871]. pdTPI had an activity of 32.2 nmol min^-1 mg^-1 when assayed in vitro [PMID 20097871]. A ptPDI mutant with reduced transcript levels (SALK_152526) is severely stunted in growth. The seeds germinate at a rate comparable to wild type seeds but they begin to show aberrant phenotypes 3 to 4 days post-germination. Their cotyledons are paler and their primary roots are shorter than in wild type seedlings. The mutants have fewer chloroplasts per cell and the chloroplast differentiation seems to be delayed. They have fewer starch granules in their stroma. These mutants grow like wild type seedlings under dark-grown conditions. Light-grown pdtpi mutant tissue has roughly 40% less triose phosphate isomerase activity than comparable wild-type tissue. pdtpi seedlings also have elevated levels of glycerol, glycerol-3-phosphate, and dihydroxyacetone phosphate (DHAP) and reduced levels of glyceraldehyde-3-phosphate [PMID 20097871]. The level of methylglyoxal (MG) is doubled in mutant seedlings. Total lipid content is slightly reduced, but there are notable differences between various lipid components (e.g. MGDG vs. DGDG). Overall the changes in composition indicate an enhancement of the eukaryotic galactolipid biosynthesis pathway and a decrease in the prokaryotic pathway variant. DHAP and MG accumulation in the mutant may be responsible for many of the aberrant phenotypes [PMID 20097871].
   enzyme: triose-phosphate isomerase, encoded by AT3G55440; inhibited by glutathione disulfide; evidence: PMID 12881492. Note: A triose-phosphate isomerase (TGI)-encoding gene of Arabidopsis thaliana was cloned through PCR amplification and expressed in E. coli from which recombinant enzymes were extracted [PMID 12881492]. The enzyme proved to be very labile in the absence of bovine serum albumine (BSA) which, being rich in cysteine residues, serves as an antioxidant stabilizing agent. Under these conditions, the enzyme was shown to have triose-phosphate isomerase activity [PMID 12881492]. The activity of the enzyme is reduced to less than 20% in the presence of 2.5 mM glutathione disulfide. This inactivation is reversible by addition of glutathione. In the absence of BSA or L-dithiothreitol, the recombinant enzyme was rapidly and irreversibly inactivated, suggesting that it is subject to spontaneous oxidation. This phenomenon is promoted by the addition of glutathione [PMID 12881492].
5. D-glyceraldehyde 3-phosphate + phosphate + NAD+ <=> H+ + 3-phospho-D-glyceroyl phosphate + NADH (EC 1.2.1.12)
   enzyme: glyceraldehyde-3-phosphate dehydrogenase (NAD(H)-dependent, encoded by GapB (AT1G42970.1). Note: It is unclear whether this enzyme is capable of functioning as a monomer. In higher plant chloroplasts, the GapB enzyme is part of an A2B2 heterotetramer (see AB-GADPH and AB-GADPH). Interestingly, the GapB protein is very similar to the GapA proteins in its N-terminal end, but, it has a C-terminal extension (CTE) with homology to a portion of the CP12 negative regulatory protein (see CP12-2). While CP12-2) makes the A4-GADPH complex redox-sensitive, the CTE of GapB makes the A2B2 complex redox-sensitive and subject to autoregulation. Both of these mechanisms help to reduce the NADPH-dependent activity of the enzyme complexes in the dark [PMID 17031544]. GapB has not yet been experimentally characterized in Arabidopsis, but its activity and participation in complexes has been inferred from other studies in the chloroplasts of higher plants [PMID 17031544].
   enzyme: glyceraldehyde-3-phosphate dehydrogenase (phosphorylating), encoded by GapC-1 (AT3G04120), AT1G13440
   enzyme: glyceraldehyde-3-phosphate dehydrogenase, encoded by GapCp-1 (AT1G79530), GapCp-2 (AT1G16300); located in plastid; evidence: PMID 19675149. Note: Glycolytic glyceraldehyde-3-phosphate dehydrogenase (GAPDH) catalyzes the conversion of glyceraldehyde-3-phosphate to 1,3-bisphosphoglycerate with concomitant reduction of NAD+ to NADH. Among the seven GAPDH genes in the Arabidopsis genome, two are plastidic, GAPCp1 (At1g79530) and GAPCp2 (At1g16300). In GAPCp1 and GAPCp2 double mutants, the NAD+-dependent GAPDH activity was reduced for about 25% in plastid-enriched fractions, when compared to controls. The double mutant plants had arrested root development, a phenotype could be reversed by serine supplementation in the growth medium. It suggests that the in vivo function of the plastidic GAPDH genes is to supply the 3-phosphoglycerate substrate to the phosphorylated pathway of serine biosynthesis in the plastid.
   follows step 3
6. 3-phospho-D-glyceroyl phosphate + ADP <=> 3-phospho-D-glycerate + ATP (EC 2.7.2.3)
   enzyme: phosphoglycerate kinase, encoded by AT3G12780, PGK (AT1G79550), AT1G56190
7. 3-phospho-D-glycerate <=> 2-phospho-D-glycerate (EC 5.4.2.11)
   enzyme: phosphoglycerate mutase (2,3-diphosphoglycerate-dependent), encoded by AT1G22170, AT3G26780, AT5G62840, AT1G78050
8. 3-phospho-D-glycerate <=> 2-phospho-D-glycerate (EC 5.4.2.12)
   enzyme: phosphoglycerate mutase (2,3-diphosphoglycerate-independent), encoded by AT4G09520, AT1G09780, AT3G08590, AT3G30841
   follows step 6
9. 2-phospho-D-glycerate <=> phosphoenolpyruvate + H2O (EC 4.2.1.11)
   enzyme: enolase, encoded by AT2G36530; evidence: PMID 12032082. Note: An Arabidopsis thaliana mutant (los2) was characterized, which exhibits a wilting phenotype under cold and light growth conditions (no phenotype was observed under dark cold or normal growth conditions) [PMID 12032082]. The point mutation was identified in the LOS gene which was predicted to encode a protein with enolase (phosphopyruvate hydratase) activity. The gene was heterologously expressed in E. coli where its function was confirmed [PMID 12032082]. Expression of the los2 mutant gene produced a protein with a significantly reduced activity at 22°C. Tissue extracts of the mutant Arabidopsis plants also had a significantly lower enolase activity at 22°C [PMID 12032082].
   enzyme: phosphopyruvate hydratase, encoded by AT2G29560
   enzyme: phosphopyruvate hydratase, encoded by AT1G74030; located in plastid
   follows step 7
10. H+ + phosphoenolpyruvate + ADP => pyruvate + ATP (EC 2.7.1.40)
   enzyme: pyruvate kinase, encoded by AT4G26390, AT3G25960, AT3G55650, AT5G56350, AT5G63680, AT3G04050, AT3G49160, AT5G08570, AT2G36580, AT3G55810, AT3G52990
   follows step 11
11. H2O + pyruvate + ATP <=> 2 H+ + phosphate + phosphoenolpyruvate + AMP (EC 2.7.9.2)
   no enzyme is linked to this step in the database

Genes (61): AT5G64380, HCEF1, FBP, AT3G05170, AT1G08940, PFK3, AT1G19600, PFK2, NARA5, PFK4, AT1G06730, PFK5, PFK6, PFK1, PFK7, PDE345, FBA6, FBA2, FBA5, FBA8, FBA4, FBA1, FBA7, TIM, TPI, GAPB, GAPC1, GAPC2, GAPCP-1, GAPCP-2, PGK1, PGK, AT1G56190, AT1G22170, MEF14, AT5G62840, PGM, AT4G09520, iPGAM1, iPGAM2, AT3G30841, LOS2, ENOC, ENO1, AT4G26390, AT3G25960, AT3G55650, AT5G56350, AT5G63680, AT3G04050, AT3G49160, AT5G08570, AT2G36580, AT3G55810, AT3G52990, PKP-BETA1, PKP-ALPHA, PKp3, GAPA, GAPA-2, CP12-2

The pathway described above is: glycolysis II (from fructose 6-phosphate)

Identifier: PWY-5484
Pathway class: Glycolysis
Part of: superpathway of anaerobic sucrose degradation
Linked pathways: pyruvate -> Amino Acid Biosynthesis -> pyruvate decarboxylation to acetyl CoA I; β-D-glucose 6-phosphate -> pentose phosphate pathway -> starch degradation II
References: PMID 12881492, 17485088

Summary:
Supporting evidence for this pathway in Arabidopsis thaliana col: This pathway is on the list of Accept-If-Predicted Pathways (AIPP) generated for the COMET project, which includes pathways that are present widely throughout the plant kingdom. The AIPP list contains pathways that are automatically accepted if they are predicted for any plant species database. However, AIPP pathways are not automatically imported into databases if they are not predicted by the Pathologic program. Summary from MetaCyc: General Background Glycolysis, which was first studied as a pathway for the utilization of glucose, is one of the major pathways of central metabolism, the other two being the pentose phosphate pathway and the TCA cycle. Glycolysis is essential under all conditions of growth, because it produces six of the 13 precursor metabolites that are the starting materials for the biosynthesis of building blocks for macromolecules and other needed small molecules (the six compounds are β-D-glucose 6-phosphate, β-D-fructofuranose 6-phosphate, glycerone phosphate, 3-phospho-D-glycerate, phosphoenolpyruvate, and pyruvate). Glycolysis can be found, if at least in part, in almost all organisms. Even though glycolysis is often described starting with glucose, other hexoses (e.g. fructose) can also serve as input (as its name implies - glycose is a general term for simple sugars). Glycolysis has evolved to fulfill two essential functions: i) it oxidizes hexoses to generate ATP, reductants and pyruvate, and ii) being an amphibolic pathway (pathway that involves both catabolism and anabolism), it can reversibly produce hexoses from various low-molecular weight molecules. Because various degradation pathways feed into glycolysis at many different points, glycolysis or portions of it run in the forward or reverse direction, depending on the carbon source being utilized, in order to satisfy the cell's need for precursor metabolites and energy. This switching of direction is possible because all but two of the enzymatic reactions comprising glycolysis are reversible, and the conversions catalyzed by the two exceptions are rendered functionally reversible by other enzymes (fructose-1,6-bisphosphatase and phosphoenolpyruvate synthetase) that catalyze different irreversible reactions flowing in the opposite direction. About This Pathway The standard glycolysis pathway (glycolysis I (from glucose 6-phosphate)) depicts the sugar input into the pathway as glucose. However, the glycolysis pathway is utilized for the degradation of many different types of sugars. This partial depiction of the glycolysis pathway is used with substrates other than glucose, such as D-allose, L-sorbopyranose, D-mannitol, D-sorbitol, D-mannose and sucrose, which are processed into β-D-fructofuranose 6-phosphate. D-fructose 6-phosphate enters glycolysis and is processed to the end product pyruvate, which is often fermented further into fermentation products such as ethanol, lactate and acetate.
